Reaction: beta-D-fructose 6-phosphate (MNXM1107898) = Arabino-3-hexulose-6-P (MNXM148082)
Not balanced or not checked.

The same reaction in each source database:
- BiGG: D-Fructose 6-phosphate = Arabino-3-hexulose-6-P

Names: Arabino-3-hexulose-6-P Isomerase

Source identifiers: BiGG AH6PI
MetaNetX MNXR95621
